Monomeric [CRP] and CRP-Controlled Stress and Pain Hypersensitization as Novel Predictors of Cognitive Disturbance and AD in Chronic Inflammatory Disease
Monomeric [CRP] and CRP-Controlled Stress and Pain Hypersensitization as Novel Predictors of Cognitive Disturbance and AD in Chronic Inflammatory Disease. Mark Slevin, et al. Int J Mol Sci. 2025 Dec;26(23). PMC12692357, F3

Genetic and epigenetic regulation of IL-6 and mCRP/CRP expression in response to stress and mechanical stimuli: This schematic illustrates the multifactorial regulation of interleukin-6 (IL-6) and C-reactive protein (CRP) expression, integrating genetic, epigenetic, mechanical, and psychological inputs. Single nucleotide polymorphisms (SNPs) in the IL6 and CRP genes (left) modulate transcriptional responsiveness to internal and external stimuli. Mechanical forces such as shear stress activate mechanosensitive pathways (e.g., PIEZO1/2 ion channels, integrins, and shear stress–responsive elements [SSREs]) that induce IL-6 and CRP expression. Stress activates the hypothalamic–pituitary–adrenal (HPA) axis, and its regulation is influenced by genetic variants in NR3C1 (glucocorticoid receptor gene), which in turn modulate the feedback of inflammatory cytokine expression. Epigenetic modifications, including histone acetylation and DNA methylation, further fine-tune the transcriptional landscape of the IL-6 and CRP genes and are influenced by early-life stress, environmental exposure, and chronic psychological load. MicroRNAs (e.g., miR-146a and miR-155) act as posttranscriptional regulators of the IL-6/CRP pathway and are also responsive to stress-induced epigenetic reprogramming. The convergence of these regulatory layers culminates in increased IL-6 and CRP expression, promoting systemic inflammation and contributing to stress-related pathologies. The solid arrows represent direct regulatory relationships; the dashed arrows indicate inductive or modulatory effects

Text mining of the figure suggests these Homo sapiens genes: NR3C1, CRP, PIEZO1, PIEZO2
